A KEGG ortholog group

## Functional classification
KEGG Orthology (KO) > Brite Hierarchies > Protein families: signaling and cellular processes > Transporters
Transporters > Other transporters > Others

This ortholog is non-classical export protein 1.
KEGG ortholog K27383
Symbol: NCE101, NCE1

## Genes in model organisms
Saccharomyces cerevisiae (budding yeast): NCE101
Schizosaccharomyces pombe (fission yeast): nce101

## Cross-references
TC: 9.A.27.1

## References
Cleves AE et al. A new pathway for protein export in Saccharomyces cerevisiae. J Cell Biol 133:1017-26 (1996) PMID:8655575
